MNXR201988: reaction in the MetaNetX namespace

Reaction: diphosphate (MNXM11) + isoechinulin B (MNXM1378053) = dimethylallyl diphosphate (MNXM132) + neoechinulin B (MNXM1378038)
Mass and charge balanced.

The same reaction in each source database:
- Rhea 73803: neoechinulin B + dimethylallyl diphosphate = isoechinulin B + diphosphate
